med regulon
Bacillus subtilis 168, CoryneRegNet 7

Regulator gene: BSU_11300, positive regulator of comK

Targets (1):
- comK (BSU_10420), competence transcription factor (CTF): experimental (DBTBS), PMID 9335269
